Fluometuron (cpd20114) in ModelSEED biochemistry

formula C10H11F3N2O, charge 0, mass 232.0; SMILES CN(C)C(=O)Nc1cccc(C(F)(F)F)c1; InChIKey RZILCCPWPBTYDO-UHFFFAOYSA-N

Synonyms: 1,1-dimethyl-3-(alpha,alpha,alpha-trifluoro-m-tolyl)urea; 1,1-dimethyl-3-[3-(trifluoromethyl)phenyl]urea; 3-[3-(trifluoromethyl)phenyl]-1,1-dimethylurea; N'-[3-(trifluoromethyl)phenyl]-N,N-dimethylurea; C 2059; Ciba 2059; Cotogard; Cotoran

KEGG C18853; MetaCyc CPD-23257; ChEBI 82012

Consumed in:
- O2 + 2 H+ + Fluometuron + 2 reduced [2Fe-2S]-[ferredoxin] <=> H2O + Formaldehyde + 3-[3-(trifluoromethyl)phenyl]-1-methylurea + 2 oxidized [2Fe-2S]-[ferredoxin] (rxn55948)
- H2O + H+ + Fluometuron => CO2 + (CH3)2NH + 3-(trifluoromethyl)aniline (rxn58942)
- O2 + 2 H+ + Fluometuron + 2 Reduced-ferredoxins <=> H2O + Formaldehyde + 2 Oxidized-ferredoxins + 3-[3-(trifluoromethyl)phenyl]-1-methylurea (rxn60219)